Reaction: Co(I)-[methanol-specific corrinoid protein] + methyl-coenzyme M = methyl-Co(III)-[methanol-specific corrinoid protein] + coenzyme M
Not balanced or not checked.
Compounds:
- Co(I)-[methanol-specific corrinoid protein] (MNXM1563281; rheaG:17570)
- methyl-coenzyme M (MNXM671; chebi:58286), C3H7O3S2, charge -1, SMILES CSCCS(=O)(=O)[O-]
- methyl-Co(III)-[methanol-specific corrinoid protein] (MNXM1563282; rheaG:17571)
- coenzyme M (MNXM399; chebi:58319), C2H5O3S2, charge -1, SMILES O=S(=O)([O-])CCS

The same reaction in each source database:
- Rhea: methyl-Co(III)-[methanol-specific corrinoid protein] + coenzyme M = Co(I)-[methanol-specific corrinoid protein] + methyl-coenzyme M + H(+)

Names: [methyl-Co(III) methanol-specific corrinoid protein]:coenzyme M methyltransferase
EC numbers: 2.1.1.246 ([methyl-Co(III) methanol-specific corrinoid protein]:coenzyme M methyltransferase)
Source identifiers: Rhea 45208
MetaNetX MNXR168628
